# Straboviridae ATP-dependent DNA helicase UvsW
KEGG ortholog K18959
Symbol: uvsW
EC: 5.6.2.4

[Functional classification]
* KEGG Orthology (KO) > Brite Hierarchies > Viral protein families > Viral proteins
* Enzymes > 5. Isomerases > 5.6  Isomerases altering macromolecular conformation > 5.6.2  Enzymes altering nucleic acid conformation > 5.6.2.4  DNA 3'-5' helicase
* Viral proteins > dsDNA viruses (phages) > Escherichia phage

[References]
* Perumal SK et al. Interaction of T4 UvsW helicase and single-stranded DNA binding protein gp32 through its carboxy-terminal acidic tail. J Mol Biol 425:2823-39 (2013) doi:10.1016/j.jmb.2013.05.012
